MNXR136437: 4-deoxy-L-threo-5-hexulose uronate isomerase

Reaction: 5-dehydro-4-deoxy-D-glucuronate (MNXM729033) = 2,5-diketo-3-deoxygluconate (MNXM9776)
Not balanced or not checked.
EC numbers: 5.3.1.17 (5-dehydro-4-deoxy-D-glucuronate isomerase)

The same reaction in each source database:
- ModelSEED rxn11039 (4-deoxy-L-threo-5-hexulose uronate isomerase; 4-deoxy-L-threo-5-hexosulose-uronate aldose-ketose-isomerase; 5-dehydro-4-deoxy-D-glucuronate isomerase; 5.3.1.17-RXN.c): 5-keto-4-deoxyuronate = 2,5-diketo-3-deoxygluconate
